PM-induced airway epithelial injury (schematic)
Evidence for the critical role of the PI3K signaling pathway in particulate matter-induced dysregulation of the inflammatory mediators COX-2/PGE2 and the associated epithelial barrier protein Filaggrin in the bronchial epithelium. Chenjian Song, et al. Cell Biol Toxicol. 2020;36(4):301-313. PMC7363729, F7

Mechanism of PM-induced airway epithelial injury (schematic). PM enters the airway by respiratory movement of the human body and deposits on the airway epithelial cells. PM activates the PI3K/AKT pathway in the airway epithelium and upregulates the expression of inflammatory factors such as COX-2, PGE2, IL-6, and IL-8, resulting in airway epithelial inflammation. Subsequently, airway epithelial inflammation causes a downregulation of Filaggrin expression via the COX-2/PGE2pathway

Text mining of the figure suggests these Homo sapiens genes: PIK3CA, PIK3CB, PIK3CD, PIK3CG, PIK3R3, PIK3R4, PIK3R5, PIK3R6, PIK3R1, PIK3R2, AKT1, AKT2, AKT3, PTGS2
